Diagrammatic representation of other pathways involved in endothelial to mesenchymal transition (EndMT) regulation
Endothelial to Mesenchymal Transition: Role in Physiology and in the Pathogenesis of Human Diseases. Sonsoles Piera-Velazquez, et al. Physiol Rev. 2019 Apr 1;99(2):1281-1324. PMC6734087, FIGURE 3

Diagrammatic representation of other pathways involved in endothelial to mesenchymal transition (EndMT) regulation. Molecular signaling pathways beside the transforming growth factor (TGF)-β pathways that induce or participate in the EndMT process. These include endothelin (ET)-1, NOTCH, caveolin (CAV)-1, Wnt, high glucose, and hypoxia inducible factor (HIF)-1α pathways. The morphogen pathways NOTCH and Wnt are important modulators of EndMT. CAV-1 exerts an inhibitory effect owing to the internalization of TGF-β receptors and their subsequent degradation. ET-1 induces a synergistic stimulation of TGF-β-induced EndMT involving the canonical Smad2/3 pathway. Hypoxia induces EndMT through the effects of HIF-1α activation of Snail1. High glucose concentrations have been shown to induce EndMT involving extracellular signal-regulated kinase (ERK) 1/2 phosphorylation. Shear stress forces (represented by undulating arrows) induce EndMT through several different molecular mechanisms. One mechanism is initiated by the mechanical force-induced release and liberation of TGF-β from the latency associated peptide (LAP) followed by activation of the TGF-β canonical pathway. Other mechanisms include reactive oxygen species (ROS) generation and activation of NFκB followed by the activation of NOX1/4 oxidases resulting in increasing production and accumulation of ROS.

Automatic matches of the figure's words to Homo sapiens gene names (unchecked): MMRN1, TGFB1, TGFB2, TGFB3, EDN1, TGFBR2, CSAD, CAV1, SMAD4, SMAD3, WNT1, WNT5A, WNT6, WNT7A, WNT8A, WNT8B, WNT10B, WNT2B, WNT16, WNT2, WNT3, WNT7B, WNT11, WNT9A, WNT9B, WNT4, WNT10A, WNT5B, WNT3A, DVL3, DVL1, DVL2, GSK3A, GSK3B, SMAD2, HIF1A, NFKB1, NFKB2, REL, RELA, RELB, MAPK3, MAPK1, SNAI1, CDH5, PECAM1, COL4A1, COL4A2, COL4A3, COL4A4, COL4A5, COL4A6, COL1A1, COL1A2
